Naaa, N-acylethanolamine acid amidase (Rattus norvegicus)
=========================================================

Lipid-related gene in the LIPID MAPS Proteome Database (LMP013560). Gene ID 497009. UniProt Q5KTC7.

Synonyms: Asahl;
Alternate names: N-acylethanolamine-hydrolyzing acid amidase; ASAH-like protein;
Map Location: 14p22
EC Number: 3.5.1.-
Biophysicochemical Properties: Kinetic parameters: KM=35 uM for N-palmitoylethanolamine ; pH dependence: Optimum pH is 5 with N-palmitoylethanolamine as substrate. ;
Enzyme Regulation: Stimulated by DTT and Triton X-100
Function: Degrades bioactive fatty acid amides to their corresponding acids, with the following preference: N- palmitoylethanolamine > N-myristoylethanolamine > N- stearoylethanolamine > N-oleoylethanolamine > N- linoleoylethanolamine > N-arachidonoylethanolamine
Ptm: Autoproteolytic cleavage in the acidic lumen of the lysosome activates the enzyme
Similarity: Belongs to the acid ceramidase family
Subcellular Location: Lysosome .
Subunit: Heterodimer of an alpha and a beta subunit, non- covalently linked
Tissue Specificity: Expressed in brain, cecum, colon, heart, ileum, kidney, liver, lung, spleen, stomach, submaxillary gland, testis and thymus
GO function: hydrolase activity, acting on carbon-nitrogen (but not peptide) bonds (IEA)
GO process: lipid metabolic process (IEA)
GO component: extracellular vesicular exosome (IEA); lysosome (IEA)
Domains: Acid ceramidase, N-terminal; Acid_ceramidase-like; Choloylglycine hydrolase/NAAA C-terminal